Mir148a (MGI:MGI:2676833)
Organism: Mus musculus
Type: Gene Ontology causal activity model

Annotated activities:
- Mir148a acts causally upstream of or within sensory perception of sound [expression pattern: PMID 23646144]
- Mir148a acts causally upstream of or within response to bacterium [expression pattern: PMID 24205035]
- Mir148a acts causally upstream of or within cellular response to estrogen stimulus [direct assay: PMID 18791161]
- Mir148a acts causally upstream of or within cellular response to tumor necrosis factor [direct assay: PMID 19188425]